MNXR134002: D-alanine--D-alanine ligase

Reaction: D-Alanyl-D-2-aminobutyrate + ATP + UDP-N-acetyl-alpha-muramoyl-L-alanyl-D-alpha-glutamyl-L-lysine = UDP-N-acetylmuramoyl-L-alanyl-D-glutamyl-L-lysyl-D-alanyl-D-2-aminobutyrate + ADP + phosphate
Not balanced or not checked.
EC numbers: 6.3.2.4 (D-alanine--D-alanine ligase)

The same reaction in each source database:
- SABIO-RK 9791: ATP + UDP-N-acetylmuramoyl-L-alanyl-D-glutamyl-L-lysine + D-Alanyl-D-2-aminobutyrate = ADP + Phosphate + UDP-N-acetylmuramoyl-L-alanyl-D-glutamyl-L-lysyl-D-alanyl-D-2-aminobutyrate
